L-leucine biosynthesis in Yersinia pestis bv. Antiqua (strain Angola)

Class: Amino-acid biosynthesis

Sub-pathway: L-leucine from 3-methyl-2-oxobutanoate
Step 1 of 4: 2-isopropylmalate synthase, gene leuA (YpAngola_A2936), UniProt A9R142, EC 2.3.3.13
  3-methyl-2-oxobutanoate + acetyl-CoA + H2O = (2S)-2-isopropylmalate + CoA + H(+) [RHEA:21524]
  Cofactors: Mn(2+)
  Location: Cytoplasm
  Function: Catalyzes the condensation of the acetyl group of acetyl-CoA with 3-methyl-2-oxobutanoate (2-ketoisovalerate) to form 3-carboxy-3-hydroxy-4-methylpentanoate (2-isopropylmalate).
  Evidence for the pathway: by sequence model
Step 2 of 4: 3-isopropylmalate dehydratase large subunit, gene leuC (YpAngola_A2938), UniProt A9R144, EC 4.2.1.33
  (2R,3S)-3-isopropylmalate = (2S)-2-isopropylmalate [RHEA:32287]
  Cofactors: [4Fe-4S] cluster
  Function: Catalyzes the isomerization between 2-isopropylmalate and 3-isopropylmalate, via the formation of 2-isopropylmaleate.
  Evidence for the pathway: by sequence model
Step 2 of 4: 3-isopropylmalate dehydratase small subunit, gene leuD (YpAngola_A2939), UniProt A9R145, EC 4.2.1.33
  (2R,3S)-3-isopropylmalate = (2S)-2-isopropylmalate [RHEA:32287]
  Function: Catalyzes the isomerization between 2-isopropylmalate and 3-isopropylmalate, via the formation of 2-isopropylmaleate.
  Evidence for the pathway: by sequence model
